Reaction: Nor-psi-tropine (MNXM1107519) + NADP(+) (MNXM5) = Nortropinone (MNXM1133035) + H(+) (MNXM1) + NADPH (MNXM738702)
Mass and charge balanced.
Compounds:
- Nor-psi-tropine (MNXM1107519; chebi:165181), C7H13NO, charge 0, SMILES OC1CC2CCC(C1)N2
- NADP(+) (MNXM5; chebi:58349), C21H25N7O17P3, charge -3, SMILES NC(=O)C1=CC=C[N+]([C@@H]2O[C@H](COP(=O)([O-])OP(=O)([O-])OC[C@H]3O[C@@H](N4C=NC5=C4N=CN=C5N)[C@H](OP(=O)([O-])[O-])[C@@H]3O)[C@@H](O)[C@H]2O)=C1
- Nortropinone (MNXM1133035; sabiorkM:31635), C7H11NO, charge 0, SMILES O=C1CC2CCC(C1)N2
- H(+) (MNXM1; mnx:PROTON), H, charge 1, SMILES [H+]
- NADPH (MNXM738702; chebi:57783), C21H26N7O17P3, charge -4, SMILES NC(=O)C1=CN([C@@H]2O[C@H](COP(=O)([O-])OP(=O)([O-])OC[C@H]3O[C@@H](N4C=NC5=C4N=CN=C5N)[C@H](OP(=O)([O-])[O-])[C@@H]3O)[C@@H](O)[C@H]2O)C=CC1

The same reaction in each source database:
- SABIO-RK: H+ + NADPH + Nortropinone = NADP+ + Nortropine

Names: tropinone reductase I
EC numbers: 1.1.1.206 (tropinone reductase I)
Source identifiers: SABIO-RK 15513
MetaNetX MNXR194947
